KIF20B (kinesin family member 20B)
Signalling relations curated in SPIKE. Organism: Homo sapiens.

- Upstream: ATM regulates (effect not stated) KIF20B by phosphorylation [Matsuoka 2007, PMID 17525332]
- Interacts with: PIN1 (IP) [PMID 16713569]; RUVBL1 (IP) [PMID 17353931]